2,4-bis(acetylamino)-2,4,6-trideoxy-beta-L-altropyranose (cpd22801) in ModelSEED biochemistry

formula C10H18N2O5, charge 0, mass 246.0; SMILES CC(=O)N[C@@H]1[C@H](O)[C@@H](NC(C)=O)[C@@H](O)O[C@H]1C; InChIKey NRXWTRNYICXMBF-SGZWNVLDSA-N

Synonyms: 2,4-diacetamido-2,4,6-trideoxy-beta-L-altropyranose; 2,4-diacetamido-2,4,6-trideoxy-beta-L-altrose

MetaCyc CPD-10753

Formed in:
- H2O + UDP-2,4-bis(acetylamino)-2,4,6-trideoxy-beta-L-altropyranose => UDP + H+ + 2,4-bis(acetylamino)-2,4,6-trideoxy-beta-L-altropyranose (rxn20798, EC 3.6.1.57)
Consumed in:
- H2O + Phosphoenolpyruvate + 2,4-bis(acetylamino)-2,4,6-trideoxy-beta-L-altropyranose => Phosphate + Pseudaminic acid (rxn20799, EC 2.5.1.97)